# (Gal)3 (GlcNAc)2 (Man)2
KEGG glycan G05799

## Properties
* Mass: 1235.1
* Composition: (Gal)3 (GlcNAc)2 (Man)2

## Cross-references
* CCSD
* GlyTouCan: G05365OO
* JCGGDB: JCGG-STR011928
